# ARI-3099
Type: synthetic organic

Targets:
- acylaminoacyl-peptide hydrolase [APEH] (inhibitor, inhibition; pIC50 7.0; human; PMID 24997602)
- fibroblast activation protein alpha [FAP] (inhibitor, inhibition, selective; pIC50 7.4; human; PMID 23594271)